Enkephalins
Mus musculus, Comparative Toxicogenomics Database, MeSH D004745

Interactions in context:
- ANPEP protein results in increased metabolism of Enkephalins (PMID 17906961)
- MME protein results in increased metabolism of Enkephalins (PMID 17906961)
